HIPK2: pathway-derived functional interactions
Reactome functional interaction network. Organism: Homo sapiens.

- HIPK2 acts on [activation, same complex, shared input] TP53.
- HIPK2 acts on [activation] NLK.
- HIPK2 acts on [catalysis] CBFB, EP300, MECP2, RUNX1.
- HIPK2 acts on and is inhibited (-) by [activation, inhibition] PPP1R13L.
- HIPK2 is acted on by [activation] MAP3K7, TAB1, TAB2.
- HIPK2 is acted on by [catalysis, shared input] SUMO1, UBE2I.
- HIPK2 is acted on by [expression control] SRF.
- HIPK2 is functionally linked, without direction, to [same complex, shared input] TP53INP1.
- HIPK2 is functionally linked, without direction, to [same complex] GATA4, NKX2-5, PIN1.
- HIPK2 is functionally linked, without direction, to [same reaction] KAT2B, TBX5, WWTR1.